EC 3.5.2.12: 6-aminohexanoate-cyclic-dimer hydrolase (BRENDA)
Reaction: 1,8-Diazacyclotetradecane-2,9-dione + H2O = N-(6-aminohexanoyl)-6-aminohexanoate
Class: Hydrolases > Acting on carbon-nitrogen bonds, other than peptide bonds > In cyclic amides
Synonyms: 6-aminohexanoate-cyclic- dimer hydrolase (Caulobacter crescentus gene CC1323), 6-aminohexanoate-cyclic- dimer hydrolase (Deinococcus radiodurans strain R1 gene DR0235), hydrolase, aminocaproate cyclic dimer, Nylon oligomers degrading enzyme EI, omega-laurolactam hydrolase, 6-aminohexanoate-cyclic-dimer hydrolase, Acd hydrolase
KEGG pathways: Microbial metabolism in diverse environments
MetaCyc pathways: nylon-6 oligomer degradation

Kanagawa, K.; Oishi, M.; Negoro, S.; Urabe, I.; Okada, H. Characterization of the 6-aminohexanoate-dimer hydrolase from Pseudomonas sp. NK87 (1993), J. Gen. Microbiol., 139, 787-795.
Organisms: Pseudomonas sp., Pseudomonas sp. NK87
Protein: NK87 [Pseudomonas sp., Pseudomonas sp. NK87]
Natural substrates and products: 1,8-diazacyclotetradecane-2,9-dione + H2O -> N-(6-aminohexanoyl)-6-aminohexanoate [Pseudomonas sp., Pseudomonas sp. NK87]
Substrates and products: 1,8-diazacyclotetradecane-2,9-dione + H2O -> N-(6-aminohexanoyl)-6-aminohexanoate (i.e. 6-aminohexanoic acid cyclic dimer) [Pseudomonas sp.]
Inhibitors (-): diisopropylphosphofluoridate [Pseudomonas sp.]
KM: 0.6 mM for 1,8-Diazacyclotetradecane-2,9-dione [Pseudomonas sp.]
kcat: 10.7 s-1 for 1,8-Diazacyclotetradecane-2,9-dione [Pseudomonas sp.]
Specific activity: 0.004 µmol/min/mg [Pseudomonas sp.]
pH optimum: 7.5 [Pseudomonas sp.]
Temperature optimum: 48 °C [Pseudomonas sp.]
Cloning: overexpression in Escherichia coli [Pseudomonas sp.]

Kinoshita, S. Microbial degradation of 6-aminohexanoic acid cyclic dimer and its enzymes (1982), Hakko Kogaku Kaishi, 60, 363-375.
Organisms: Flavobacterium sp., Flavobacterium sp. KI-72
Protein: KI-72 [Flavobacterium sp., Flavobacterium sp. KI-72]
Natural substrates and products: 1,8-diazacyclotetradecane-2,9-dione + H2O -> N-(6-aminohexanoyl)-6-aminohexanoate [Flavobacterium sp.]
Substrates and products: 1,8-diazacyclotetradecane-2,9-dione + H2O -> N-(6-aminohexanoyl)-6-aminohexanoate (i.e. 6-aminohexanoic acid cyclic dimer) [Flavobacterium sp.]
KM: 6 mM for 1,8-Diazacyclotetradecane-2,9-dione [Flavobacterium sp.]
kcat: 8 s-1 for 1,8-Diazacyclotetradecane-2,9-dione [Flavobacterium sp.]
Specific activity: 0.02 µmol/min/mg [Flavobacterium sp.]
Molecular weight: 110000 Da (gel filtration) [Flavobacterium sp.]
pH optimum: 7.3 [Flavobacterium sp.]
pH range: 5.5-8.5 [Flavobacterium sp.]
Temperature optimum: 33 °C [Flavobacterium sp.]
Thermal stability: 48 °C (half life of 1.6 min) [Flavobacterium sp.]

Negoro, S.; Shinagawa, H.; Nakata, A.; Kinoshita, S.; Hatozaki, T.; Okada, H. Plasmid control of 6-aminohexanoic acid cyclic dimer degradation enzymes of Flavobacterium sp. KI72 (1980), J. Bacteriol., 143, 238-245.
Organisms: Flavobacterium sp., Flavobacterium sp. KI-72
Protein: KI-72 [Flavobacterium sp., Flavobacterium sp. KI-72]
Natural substrates and products: 1,8-diazacyclotetradecane-2,9-dione + H2O -> N-(6-aminohexanoyl)-6-aminohexanoate [Flavobacterium sp., Flavobacterium sp. KI-72]
Substrates and products: 1,8-diazacyclotetradecane-2,9-dione + H2O -> N-(6-aminohexanoyl)-6-aminohexanoate (i.e. 6-aminohexanoic acid cyclic dimer) [Flavobacterium sp., Flavobacterium sp. KI-72]

Kinoshita, S.; Negoro, S.; Muramatso, M.; Bisaria, V.S.; Sawada, S.; Okada, H. 6-Aminohexanoic acid cyclic dimer hydrolase. A new cyclic amide hydrolase produced by Achromobacter guttatus KI72 (1977), Eur. J. Biochem., 80, 489-495.
Organisms: Achromobacter guttatus, Achromobacter guttatus KI72
Protein: KI72 [Achromobacter guttatus, Achromobacter guttatus KI72]
Natural substrates and products: 1,8-diazacyclotetradecane-2,9-dione + H2O -> N-(6-aminohexanoyl)-6-aminohexanoate [Achromobacter guttatus, Achromobacter guttatus KI72]
Substrates and products: 1,8-diazacyclotetradecane-2,9-dione + H2O -> N-(6-aminohexanoyl)-6-aminohexanoate (i.e. 6-aminohexanoic acid cyclic dimer) [Achromobacter guttatus, Achromobacter guttatus KI72]
Inhibitors (-): diisopropylphosphofluoridate (1 mM) [Achromobacter guttatus]; p-chloromercuribenzoate (10 mM) [Achromobacter guttatus]
Subunits: dimer (2 * 55000, SDS-PAGE) [Achromobacter guttatus]
Molecular weight: 55000 Da (2 * 55000, SDS-PAGE) [Achromobacter guttatus]; 110000 Da (gel filtration) [Achromobacter guttatus]
pH optimum: 7.3 [Achromobacter guttatus]
pH range: 5.5-8.5 [Achromobacter guttatus]
Temperature optimum: 33 °C [Achromobacter guttatus]

Tsuchiya, K.; Fukuyama, S.; Kanzaki, N.; Kanagawa, K.; Negoro, S.; Okada, H. High homology between 6-aminohexnoate-cyclic-dimer hydrolases of Flavobacterium and Pseudomonas strains (1989), J. Bacteriol., 171, 3187-3191.
Organisms: Flavobacterium sp., Flavobacterium sp. KI-72, Pseudomonas sp., Pseudomonas sp. NK87
Protein: KI-72 [Flavobacterium sp., Flavobacterium sp. KI-72]; NK87 [Pseudomonas sp., Pseudomonas sp. NK87]
Natural substrates and products: 1,8-diazacyclotetradecane-2,9-dione + H2O -> N-(6-aminohexanoyl)-6-aminohexanoate [Pseudomonas sp., Flavobacterium sp., Flavobacterium sp. KI-72, Pseudomonas sp. NK87]
Substrates and products: 1,8-diazacyclotetradecane-2,9-dione + H2O -> N-(6-aminohexanoyl)-6-aminohexanoate (i.e. 6-aminohexanoic acid cyclic dimer) [Pseudomonas sp., Flavobacterium sp., Flavobacterium sp. KI-72, Pseudomonas sp. NK87]

Kanagawa, K.; Negoro, S.; Takada, N.; Okada, H. Plasmid dependence of Pseudomonas sp. NK87 enzymes that degrade 6-aminohexanoate-cyclic dimer (1989), J. Bacteriol., 171, 3181-3186.
Organisms: Pseudomonas sp., Pseudomonas sp. NK87
Protein: NK87 [Pseudomonas sp., Pseudomonas sp. NK87]
Natural substrates and products: 1,8-diazacyclotetradecane-2,9-dione + H2O -> N-(6-aminohexanoyl)-6-aminohexanoate [Pseudomonas sp., Pseudomonas sp. NK87]
Substrates and products: 1,8-diazacyclotetradecane-2,9-dione + H2O -> N-(6-aminohexanoyl)-6-aminohexanoate (i.e. 6-aminohexanoic acid cyclic dimer) [Pseudomonas sp., Pseudomonas sp. NK87]

Yasuhira, K.; Uedo, Y.; Shibata, N.; Negoro, S.; Takeo, M.; Higuchi, Y. Crystallization and X-ray diffraction analysis of 6-aminohexanoate-cyclic-dimer hydrolase from Arthrobacter sp. KI72 (2006), Acta Crystallogr. Sect. F, 62, 1209-1211.
Organisms: Arthrobacter sp., Arthrobacter sp. KI72
Substrates and products: 1,8-diazacyclotetradecane-2,9-dione + H2O -> N-(6-aminohexanoyl)-6-aminohexanoate [Arthrobacter sp., Arthrobacter sp. KI72]
Crystal structure: sitting drop vapour diffusion method with sodium citrate as precipitant in imidazole buffer pH 8.0 [Arthrobacter sp.]
Cloning: expressed in Escherichia coli [Arthrobacter sp.]
Purification: Hi-Trap Q-Sepharose column chromatography [Arthrobacter sp.]

Negoro, S.; Ohki, T.; Shibata, N.; Sasa, K.; Hayashi, H.; Nakano, H.; Yasuhira, K.; Kato, D.; Takeo, M.; Higuchi, Y. Nylon-oligomer degrading enzyme/substrate complex: catalytic mechanism of 6-aminohexanoate-dimer hydrolase (2007), J. Mol. Biol., 370, 142-156.
Organisms: Arthrobacter sp., Arthrobacter sp. KI72
Protein: formerly named Flavobacterium sp. [Arthrobacter sp., Arthrobacter sp. KI72]
Substrates and products: 1,8-diazacyclotetradecane-2,9-dione + H2O -> N-(6-aminohexanoyl)-6-aminohexanoate [Arthrobacter sp., Arthrobacter sp. KI72]

Asano, Y.; Fukuta, Y.; Yoshida, Y.; Komeda, H. The screening, characterization, and use of omega-laurolactam hydrolase: a new enzymatic synthesis of 12-aminolauric acid (2008), Biosci. Biotechnol. Biochem., 72, 2141-2150.
Organisms: Acidovorax sp. T31, Cupriavidus sp. T7, Cupriavidus sp. U124, Rhodococcus sp. U-224, Sphingomonas sp. U238
Protein: llhT31 (B7XBZ8) [Acidovorax sp. T31]; llhT7 (B7XBZ7) [Cupriavidus sp. T7]; llhU124 (B7XBZ9) [Cupriavidus sp. U124]; olhA (B5MF68) [Rhodococcus sp. U-224]; llhU238 (B7XC00) [Sphingomonas sp. U238]
Substrates and products: 6-amino-hexanoate-cyclic-dimer + H2O -> ? (assay at pH 7.0, 30°C, 48 h) [Rhodococcus sp. U-224]; omega-laurolactam + H2O -> 12-aminolauric acid (assay at pH 7.0, 30°C, 48 h) [Cupriavidus sp. U124, Sphingomonas sp. U238, Rhodococcus sp. U-224, Cupriavidus sp. T7, Acidovorax sp. T31]; omega-octalactam + H2O -> ? (assay at pH 7.0, 30°C, 48 h) [Rhodococcus sp. U-224]
Inhibitors (-): Hg2+ (1 mM, complete enzyme inhibition) [Rhodococcus sp. U-224]; p-chloromercuribenzoic acid (1 mM, complete enzyme inhibition) [Rhodococcus sp. U-224]
Specific activity: 6.54 µmol/min/mg [Rhodococcus sp. U-224]
Subunits: dimer [Rhodococcus sp. U-224]
Molecular weight: 47000 Da (SDS-PAGE) [Rhodococcus sp. U-224]; 79500 Da (gel chromatography) [Rhodococcus sp. U-224]
pH optimum: 7 (assay at) [Cupriavidus sp. U124, Sphingomonas sp. U238, Cupriavidus sp. T7, Acidovorax sp. T31]; 7.2 (potassium phosphate buffer, 45°C) [Rhodococcus sp. U-224]
Temperature optimum: 30 °C (assay at) [Cupriavidus sp. U124, Sphingomonas sp. U238, Cupriavidus sp. T7, Acidovorax sp. T31]; 45 °C (pH around 7.2 in potassium phosphate buffer) [Rhodococcus sp. U-224]
pH stability: 7.1-8.2 (30°C) [Rhodococcus sp. U-224]
Thermal stability: 35 °C (30 min, stable up to 35°C) [Rhodococcus sp. U-224]; 40 °C (30 min, 20% loss of activity) [Rhodococcus sp. U-224]; 45 °C (30 min, 80% loss of activity) [Rhodococcus sp. U-224]; 50 °C (30 min, completely inactivated) [Rhodococcus sp. U-224]
Purification: 90fold [Rhodococcus sp. U-224]
Names used: omega-laurolactam hydrolase [Cupriavidus sp. U124, Sphingomonas sp. U238, Rhodococcus sp. U-224, Cupriavidus sp. T7, Acidovorax sp. T31]

Fukuta, Y.; Komeda, H.; Yoshida, Y.; Asano, Y. High yield synthesis of 12-aminolauric acid by "enzymatic transcrystallization" of omega-laurolactam using omega-laurolactam hydrolase from acidovorax sp. T31 (2009), Biosci. Biotechnol. Biochem., 73, 80551-1 - 7.
Organisms: Acidovorax sp. T31, Cupriavidus sp. T7, Cupriavidus sp. U124, Paenarthrobacter ureafaciens, Rhodococcus sp. U-224, Sphingomonas sp. U238
Protein: llhT31 (B7XBZ8) [Acidovorax sp. T31]; llhT7 (B7XBZ7) [Cupriavidus sp. T7]; llhU124 (B7XBZ9) [Cupriavidus sp. U124]; llhU238 (B7XC00) [Sphingomonas sp. U238]
Substrates and products: omega-laurolactam + H2O -> 12-aminolauric acid [Paenarthrobacter ureafaciens]; omega-laurolactam + H2O -> 12-aminolauric acid (assay at 30°C, total incubation time 20 h) [Cupriavidus sp. U124, Sphingomonas sp. U238, Cupriavidus sp. T7, Rhodococcus sp. U-224, Acidovorax sp. T31]; omega-octalactam + H2O -> ? [Paenarthrobacter ureafaciens]
Specific activity: 0.29 µmol/min/mg (assay at 30°C, total incubation time 20 h) [Sphingomonas sp. U238]; 0.36 µmol/min/mg (assay at 30°C, total incubation time 20 h) [Rhodococcus sp. U-224]; 1.22 µmol/min/mg [Cupriavidus sp. T7]; 1.29 µmol/min/mg (assay at 30°C, total incubation time 20 h) [Cupriavidus sp. U124]; 2.77 µmol/min/mg (assay at 30°C, total incubation time 20 h) [Acidovorax sp. T31]; 8.26 µmol/min/mg (assay at 37°C, incubation for 12 h) [Acidovorax sp. T31]
Localisation: extracellular [Cupriavidus sp. U124, Sphingomonas sp. U238, Cupriavidus sp. T7, Rhodococcus sp. U-224, Acidovorax sp. T31]
Temperature optimum: 30 °C (assay at) [Paenarthrobacter ureafaciens, Cupriavidus sp. U124, Sphingomonas sp. U238, Cupriavidus sp. T7, Rhodococcus sp. U-224]; 37 °C (assay at 30°C and incubation time of 20 h, assay at 37°C and incubation time of 12 h) [Acidovorax sp. T31]
Cloning: expression in Escherichia coli [Paenarthrobacter ureafaciens, Cupriavidus sp. U124, Sphingomonas sp. U238, Cupriavidus sp. T7, Rhodococcus sp. U-224, Acidovorax sp. T31]
Names used: 6-aminohexanoate-cyclic-dimer hydrolase [Paenarthrobacter ureafaciens]; Acd hydrolase [Paenarthrobacter ureafaciens]; omega-laurolactam hydrolase [Cupriavidus sp. U124, Sphingomonas sp. U238, Cupriavidus sp. T7, Rhodococcus sp. U-224, Acidovorax sp. T31]

Yasuhira, K.; Shibata, N.; Mongami, G.; Uedo, Y.; Atsumi, Y.; Kawashima, Y.; Hibino, A.; Tanaka, Y.; Lee, Y.H.; Kato, D.; Takeo, M.; Higuchi, Y.; Negoro, S. X-ray crystallographic analysis of the 6-aminohexanoate cyclic dimer hydrolase: catalytic mechanism and evolution of an enzyme responsible for nylon-6 byproduct degradation (2010), J. Biol. Chem., 285, 1239-1248.
Organisms: Paenarthrobacter ureafaciens
Reaction and mechanism: 1,8-diazacyclotetradecane-2,9-dione + H2O = N-(6-aminohexanoyl)-6-aminohexanoate (a Ser174-cis-Ser150-Lys72 triad constitutes the catalytic center, the backbone N in Ala171 and Ala172 are involved in oxyanion stabilization, Cys316-S forms a hydrogen bond with nitrogen N7 of 6-amino-hexanoate cyclic dimer at the uncleaved amide bond in two equivalent amide bonds of 6-amino-hexanoate cyclic dimer)
Substrates and products: 6-amino-hexanoate cyclic dimer + H2O -> 6-aminohexanoate linear dimer; enzyme additionally catalyzes the hydrolysis of amide compounds and esters such as glutamine, malonamide, indoleacetamide, 4-nitrophenylacetate, with a specific activity beolw 0.5% of the activity with 6-amino-hexanoate cyclic dimer
KM: 0.85 mM for 6-amino-hexanoate cyclic dimer (mutant C316A, pH 7.0, 30°C); 1.8 mM for 6-amino-hexanoate cyclic dimer (mutant C316S, pH 7.0, 30°C); 3.51 mM for 6-amino-hexanoate cyclic dimer (wild-type, pH 7.0, 30°C); 3.66 mM for 6-amino-hexanoate cyclic dimer (mutant C316G, pH 7.0, 30°C); 13.2 mM for 6-amino-hexanoate cyclic dimer (mutant N125A, pH 7.0, 30°C); 19 mM for 6-amino-hexanoate cyclic dimer (mutant C316D, pH 7.0, 30°C)
kcat: 0.14 s-1 for 6-amino-hexanoate cyclic dimer (mutant C316D, pH 7.0, 30°C); 0.71 s-1 for 6-amino-hexanoate cyclic dimer (mutant C316A, pH 7.0, 30°C); 1.12 s-1 for 6-amino-hexanoate cyclic dimer (mutant N125A, pH 7.0, 30°C); 4.83 s-1 for 6-amino-hexanoate cyclic dimer (mutant C316S, pH 7.0, 30°C); 4.97 s-1 for 6-amino-hexanoate cyclic dimer (wild-type, pH 7.0, 30°C); 9.15 s-1 for 6-amino-hexanoate cyclic dimer (mutant C316G, pH 7.0, 30°C)
kcat/KM: 0.007 mM-1 s-1 for 6-amino-hexanoate cyclic dimer (mutant C316D, pH 7.0, 30°C); 0.085 mM-1 s-1 for 6-amino-hexanoate cyclic dimer (mutant N125A, pH 7.0, 30°C); 0.83 mM-1 s-1 for 6-amino-hexanoate cyclic dimer (mutant C316A, pH 7.0, 30°C); 1.42 mM-1 s-1 for 6-amino-hexanoate cyclic dimer (wild-type, pH 7.0, 30°C); 2.5 mM-1 s-1 for 6-amino-hexanoate cyclic dimer (mutant C316G, pH 7.0, 30°C); 2.68 mM-1 s-1 for 6-amino-hexanoate cyclic dimer (mutant C316S, pH 7.0, 30°C)
Specific activity: 0.04 µmol/min/mg (mutant C316E, pH 7.0, 30°C); 0.063 µmol/min/mg (mutant C316D, pH 7.0, 30°C); 0.15 µmol/min/mg (mutant C316K, pH 7.0, 30°C); 0.18 µmol/min/mg (mutant C316N, pH 7.0, 30°C); 0.57 µmol/min/mg (mutant N125A, pH 7.0, 30°C); 0.73 µmol/min/mg (mutant C316A, pH 7.0, 30°C); 4.1 µmol/min/mg (wild-type, pH 7.0, 30°C); 4.46 µmol/min/mg (mutant C316S, pH 7.0, 30°C); 7.7 µmol/min/mg (mutant C316G, pH 7.0, 30°C)
Variants: C316A (18% of wild-type hydrolytic activity, decrease in the Km to approximately one-quarter the level of wild-type NylA, CD spectra similar to wild-type); C316D (1.5% of wild-type activity); C316E (1%% of wild-type activity); C316G (185% of wild-type activity); C316K (3.6% of wild-type activity); C316N (4.3% of wild-type activity); C316S (107% of wild-type activity); K72A (decreases the hydrolytic and esterolytic activities to undetectable levels); N125A (14% of wild-type hydrolytic activity, CD spectra similar to wild-type); S150A (decreases the hydrolytic and esterolytic activities to undetectable levels); S174A (decreases the hydrolytic and esterolytic activities to undetectable levels)
Crystal structure: single anonymous dispersion phasing of mercury derivative to 2.2 A, and construction of models of the native enzyme and mutant S174A to 1.9 A resolution. The overall structure of the molecule is a compact mixed alpha/beta fold containing a central irregular-sheet composed of 11 beta-strands surrounded by 20 alpha-helices
Cloning: expression in Escherichia coli